Regulator: NRZ complex
Type: complex
Organism: Homo sapiens
Identifier: SIGNOR-C358
Members: NBAS, ZW10, RINT1

Targets:
NRZ complex (complex) up-regulates Vesicle_transport (phenotype) (indirect). PMID 25364732